Regulon: DVU0030 regulon
Species: Desulfovibrio vulgaris str. Miyazaki F
Database: RegPrecise 3
Biological process: Amino acid transport
Regulator family: GntR/MocR
Regulator locus tag: DvMF_2175
Regulog: DVU0030 - Desulfovibrionales
Regulator type: Transcription factor
Size: 3 genes in 2 operons
Method: comparative genomics reconstruction; positions are relative to the first gene's start codon

Regulated operons:
Operon DvMF_2174-DvMF_2173
  Site: GTTTGACTGTATCTGTTCAGG at -124 (score 4.4)
  DvMF_2174: Branched-chain amino acid transport protein azlC
  DvMF_2173: Branched-chain amino acid transport protein azlD
Operon DvMF_2175
  Site: CCTGAACAGATACAGTCAAAC at -196 (score 4.4)
  DvMF_2175: transcriptional regulator, GntR family
